11,12-epoxy-5,8,14-eicosatrienoic acid
Mus musculus, Comparative Toxicogenomics Database, MeSH C046783

11,12-epoxy-5,8,14-eicosatrienoic acid results in increased phosphorylation of protein:
- Mapk1, Mapk3 (PMID 19464254)

Interactions in context:
- CYP2C23 mRNA promotes the reaction [11,12-epoxy-5,8,14-eicosatrienoic acid results in increased phosphorylation of MAPK1 protein] (PMID 19464254)
- CYP2C23 mRNA promotes the reaction [11,12-epoxy-5,8,14-eicosatrienoic acid results in increased phosphorylation of MAPK3 protein] (PMID 19464254)
- [Arsenites results in increased expression of and results in increased activity of EPHX2 protein] which results in decreased abundance of 11,12-epoxy-5,8,14-eicosatrienoic acid (PMID 22680237)
- EPHX2 gene mutant form results in increased abundance of 11,12-epoxy-5,8,14-eicosatrienoic acid (PMID 19896470)
- EPHX2 protein results in increased hydrolysis of 11,12-epoxy-5,8,14-eicosatrienoic acid (PMID 25377915)
- [Mercuric Chloride results in increased expression of and results in increased activity of EPHX2 protein] which results in decreased abundance of 11,12-epoxy-5,8,14-eicosatrienoic acid (PMID 24472606)

Effects on cell and tissue processes:
- 11,12-epoxy-5,8,14-eicosatrienoic acid results in increased activation of protein kinase B activity, in Lung, Endothelial Cells, Cells, Cultured (PMID 19464254)
- 11,12-epoxy-5,8,14-eicosatrienoic acid inhibits the reaction [Ketoconazole inhibits the reaction [VEGFA protein results in increased endothelial tube morphogenesis]], in Lung, Endothelial Cells, Cells, Cultured (PMID 19464254)
- 11,12-epoxy-5,8,14-eicosatrienoic acid results in increased endothelial tube morphogenesis, in Lung, Endothelial Cells, Cells, Cultured (PMID 19464254)
- 11,12-epoxy-5,8,14-eicosatrienoic acid inhibits the reaction [Ketoconazole inhibits the reaction [VEGFA protein results in increased positive regulation of endothelial cell proliferation]], in Lung, Endothelial Cells, Cells, Cultured (PMID 19464254)
- 11,12-epoxy-5,8,14-eicosatrienoic acid results in increased positive regulation of endothelial cell proliferation, in Lung, Endothelial Cells, Cells, Cultured (PMID 19464254)
